A compound

Properties:
Formula: (C3H3O2R)n

Reactions:
(3R)-3-Hydroxyacyl-CoA + Poly[(R)-3-hydroxyalkanoate]n(n) <=> CoA + Poly[(R)-3-hydroxyalkanoate]n(n+1) (R12791, EC 2.3.1.304)

The compound described above: Poly[(R)-3-hydroxyalkanoate]n
KEGG compound C22398
Also called: Poly[(R)-3-hydroxyalkanoate]n+1

Comment:
Generic compound in reaction hierarchy
R = alkyl group

Cross-references:
PubChem: 497619758
